L-threonine biosynthesis in Leifsonia xyli subsp. xyli (strain CTCB07)

Class: Amino-acid biosynthesis

Sub-pathway: L-threonine from L-aspartate
Step 4 of 5: Homoserine kinase, gene thrB (Lxx06890), UniProt Q6AG73, EC 2.7.1.39
  L-homoserine + ATP = O-phospho-L-homoserine + ADP + H(+) [RHEA:13985]
  Location: Cytoplasm
  Function: Catalyzes the ATP-dependent phosphorylation of L-homoserine to L-homoserine phosphate.
  Evidence for the pathway: by sequence model
